Haloacetates (cpd27227) in ModelSEED biochemistry

formula C2H3O2R, charge 0; SMILES *CC(=O)O

MetaCyc Haloacetates

Consumed in:
- H2O + Haloacetates <=> Glycolate + Halides (rxn19881, EC 3.8.1.3)
- H2O + Haloacetates <=> 2 H+ + Glycolate + Halide (rxn45767)